Whole‐exome sequencing of non‐BRCA1/BRCA2 mutation carrier cases at high‐risk for hereditary breast/ovarian cancer
Whole‐exome sequencing of non‐BRCA1/BRCA2 mutation carrier cases at high‐risk for hereditary breast/ovarian cancer. Paula S. Felicio, et al. Hum Mutat. 2021 Mar;42(3):290-299. PMC7898723, F3

STRING pathway overview of DNA repair genes with pathogenic/likely pathogenic variants. Legends: in yellow: genes involved in homologous recombination, in light pink: genes involved Fanconi anemia, in blue: genes involved in mismatch repair, in green: genes involved in base excision repair, in orange: genes involved in nonhomologous end‐joining, and in gray: genes involved in nucleotide excision repair

Text mining of the figure suggests these Homo sapiens genes: ESCO2, TDG, NEIL1, MUTYH, UNG, RFC1, MSH6, EXO1, FEN1, ERCC8, MSH2, RAD50, POLQ, MLH1, ATM, FANCE, CHEK2, ERCC6, FAN1, FANCA, RAD54L
